double C2-like domain-containing protein alpha
KEGG ortholog K19916
Symbol: DOC2A

Functional classification:
- KEGG Orthology (KO) > Brite Hierarchies > Protein families: genetic information processing > Membrane trafficking
- Membrane trafficking > Exocytosis > Calcium ion-dependent exocytosis > DOC-2 proteins

Genes in model organisms:
- Homo sapiens (human): DOC2A
- Mus musculus (house mouse): Doc2a
- Rattus norvegicus (rat): Doc2a
- Danio rerio (zebrafish): doc2a

References:
- Orita S et al. Physical and functional interactions of Doc2 and Munc13 in Ca2+-dependent exocytotic machinery. J Biol Chem 272:16081-4 (1997) PMID:9195900
